EAF1 (Homo sapiens): relations recorded in Comparative Toxicogenomics Database

EAF1 is affected by (-)-epigallocatechin 3-gallate [PMID 22079256]; Copper [PMID 24690739]; FR900359 [PMID 37730182]; N(alpha)-methyl-L-tryptophan [PMID 31054353]; acrylamide [PMID 32763439]; aflatoxin B1 [PMID 21641981]; aristolochic acid A [PMID 33212167]; caffeine [PMID 35688186]; cobalt dichloride [PMID 19320972, 24386269]; copper(II) sulfate [PMID 19549813]; cyclosporin A [PMID 25562108]; disulfiram [PMID 24690739]; doxorubicin [PMID 29803840]; ethyl methanesulfonate [PMID 23649840]; formaldehyde [PMID 23649840]; leflunomide [PMID 28988120]; melphalan [PMID 22363485]; methyl methanesulfonate [PMID 23649840]; methylisothiazolinone [PMID 31629900]; paracetamol [PMID 26690555, 33387578]; potassium chromate [PMID 22079256]; silicon dioxide [PMID 23806026]; valproic acid [PMID 17292431, 25979313, 29154799].